Type: protein
Organism: Homo sapiens

Targets:
- [this protein] up-regulates the activity of MPZ by binding. PMID 10212299
- [this protein] increases the expression of ITGA6 by transcriptional regulation (indirect). PMID 21518455

Regulator: PMP22
Identifier: Q01453
Protein name: Peripheral myelin protein 22